Reaction: PMF [side 1] + arsenous acid [side 2] = PMF [side 2] + arsenous acid [side 1]
Mass and charge balanced. Transport between compartments.
Compounds:
- PMF (MNXM01; mnx:PMF), H, charge 1, SMILES [H+]
- arsenous acid (MNXM739275; chebi:49900), H3AsO3, charge 0, SMILES [H]O[As](O[H])O[H]

The same reaction in each source database:
- BiGG: H+ [cytosol] + Arsenite [periplasm] = Arsenite [cytosol] + H+ [periplasm]
- MetaCyc: H+ [outside] + arsenous acid [inside] => H+ [inside] + arsenous acid [outside]

Names: Arsenite transporter via proton antiport periplasm

Source identifiers: BiGG ASO3t2pp, MetaCyc RXN-22385
MetaNetX MNXR154782
